Thermodynamics of the reactions of glycerol dehydrogenase (EC 1.1.1.6), NIST TECRDB

glycerol(aq) + NAD(aq) = dihydroxyacetone(aq) + NADH(aq)
  Burton R.M.; Methods Enzymol.; 1 397 (1955). Method: spectrophotometry. Buffer: sodium pyrophosphate (0.1 mol dm-3).
  - K' 6.4E-05, T 298.15 K, pH 7.1, rating C
glycerol(aq) + NAD(aq) = dihydroxyacetone(aq) + NADH(aq)
  Barrett M.J.; "The Purification Properties and Subunit Structure of Glycerol Dehydrogenase"; Thesis University of Tennessee (1969). Method: spectrophotometry. Buffer: sodium carbonate (0.5 mol dm-3).
  - K' 0.014, T 298.15 K, pH 9, rating C